a ribonucleotidyl-ribonucleotide-RNA + H2O = a 3'-end ribonucleotide-RNA + a 5'-end 5'-phospho-ribonucleoside-RNA + H(+)
Rhea reaction RHEA:68096

Left side:
- a ribonucleotidyl-ribonucleotide-RNA: GENERIC:17355; reactive part ribonucleotide-ribonucleotide residue (CHEBI:173118)
- H2O [water]: CHEBI:15377; formula H2O, charge 0; SMILES O
Right side:
- a 3'-end ribonucleotide-RNA: GENERIC:17428; reactive part a 3'-terminal ribonucleotide residue (CHEBI:74896)
- a 5'-end 5'-phospho-ribonucleoside-RNA: GENERIC:15179; reactive part 5'-end ribonucleotide residue (CHEBI:138282)
- H(+) [hydron]: CHEBI:15378; formula H, charge 1; SMILES [H+]
Reaction SMILES (left to right): *O[C@H]1[C@@H](O)[C@H](*)O[C@@H]1COP(=O)([O-])O[C@H]1[C@@H](O)[C@H](*)O[C@@H]1COP(*)(=O)[O-].[H]O[H]>>*[C@@H]1O[C@H](COP(*)(=O)[O-])[C@@H](O)[C@H]1O.*O[C@H]1[C@@H](O)[C@H](*)O[C@@H]1COP(=O)([O-])[O-].[H+]
Status: approved, chemically balanced.

Enzymes curated in Swiss-Prot (5 proteins, 5 organisms):
- Homo sapiens (Human): MBLAC1, Metallo-beta-lactamase domain-containing protein 1 (A4D2B0; physiological direction left-to-right; experimental; PMID:30507380)
- Bos taurus (Bovine): MBLAC1, Metallo-beta-lactamase domain-containing protein 1 (Q2HJB0; physiological direction left-to-right; by similarity)
- Mus musculus (Mouse): Mblac1, Metallo-beta-lactamase domain-containing protein 1 (Q8BWY4; physiological direction left-to-right; by similarity)
- Rattus norvegicus (Rat): Mblac1, Metallo-beta-lactamase domain-containing protein 1 (Q6AYD1; physiological direction left-to-right; by similarity)
- Xenopus laevis (African clawed frog): mblac1, Metallo-beta-lactamase domain-containing protein 1 (Q498J9; physiological direction left-to-right; by similarity)

Literature: PMID:15037765, PMID:10357856, PMID:18955505, PMID:17128255
